small nucleolar RNA SNOR31
KEGG ortholog K28495
Symbol: SNOR31

Genes in model organisms
Arabidopsis thaliana (thale cress): AT5G07735
